# TGFBR3 (transforming growth factor beta receptor 3)

Organism: Homo sapiens
Source: CollecTRI2
Regulator class: candidate transcription cofactor
Content: signed links from curated resources and from text mining of abstracts (ExTRI2); counts in brackets are statements of an increase or a decrease

Activated targets (13):
- INHA (inhibin subunit alpha): ExTRI2 (2 up, 0 down); PMID 33819300, 18397882
- NFKBIA (NFKB inhibitor alpha): ExTRI2; PMID 29130787
- ANG (angiogenin): ExTRI2; PMID 32471132
- GDF10 (growth differentiation factor 10): ExTRI2 (2 up, 0 down); PMID 25728212
- VEGFC (vascular endothelial growth factor C): ExTRI2; PMID 30467960
- SMAD1 (SMAD family member 1): ExTRI2; PMID 34129838
- BMP2 (bone morphogenetic protein 2): ExTRI2; PMID 26645362
- CYP17A1 (cytochrome P450 family 17 subfamily A member 1): ExTRI2; PMID 23706336
- SMURF1 (SMAD specific E3 ubiquitin protein ligase 1): ExTRI2; PMID 22033038
- RAC1 (Rac family small GTPase 1): ExTRI2; PMID 25499979
- APP (amyloid beta precursor protein): ExTRI2; PMID 35310542
- RHOA (ras homolog family member A): ExTRI2; PMID 25499979
- SRC (SRC proto-oncogene, non-receptor tyrosine kinase): ExTRI2; PMID 25499979

Repressed targets (28):
- ACTA2 (actin alpha 2, smooth muscle): ExTRI2; PMID 30729664
- AKT1 (AKT serine/threonine kinase 1): ExTRI2; PMID 32439968
- BAX (BCL2 associated X, apoptosis regulator): ExTRI2 (1 up, 1 down); PMID 21792916, 23387308
- BCL2 (BCL2 apoptosis regulator): ExTRI2 (0 up, 2 down); PMID 21792916, 23387308
- C5 (complement C5): ExTRI2; PMID 33805946
- C5AR1 (complement C5a receptor 1): ExTRI2; PMID 33805946
- CASP3 (caspase 3): ExTRI2; PMID 21792916
- CCL22 (C-C motif chemokine ligand 22): ExTRI2; PMID 23925295
- CCNA2 (cyclin A2): ExTRI2; PMID 9739109
- CDH1 (cadherin 1): ExTRI2; PMID 17823118
- COL1A1 (collagen type I alpha 1 chain): ExTRI2; PMID 30729664
- COL3A1 (collagen type III alpha 1 chain): ExTRI2; PMID 30729664
- FN1 (fibronectin 1): ExTRI2 (2 up, 4 down); PMID 12138262, 36179941, 16413747
- FSHB (follicle stimulating hormone subunit beta): ExTRI2 (1 up, 3 down); PMID 34910520, 12456797, 19524135, 30364975
- GNRHR (gonadotropin releasing hormone receptor): ExTRI2; PMID 12456797
- ID1 (inhibitor of DNA binding 1): ExTRI2; PMID 25077702
- IDO1 (indoleamine 2,3-dioxygenase 1): ExTRI2; PMID 23925295
- MAPK8 (mitogen-activated protein kinase 8): ExTRI2; PMID 36179941
- MMP2 (matrix metallopeptidase 2): ExTRI2 (0 up, 3 down); PMID 25128652
- MMP9 (matrix metallopeptidase 9): ExTRI2 (1 up, 1 down); PMID 30467960, 15468171
- PROM1 (prominin 1): ExTRI2; PMID 17192875
- RELA (RELA proto-oncogene, NF-kB subunit): ExTRI2; PMID 29130787
- SMAD2 (SMAD family member 2): ExTRI2 (0 up, 2 down); PMID 36179941, 32439968
- SMAD3 (SMAD family member 3): ExTRI2 (0 up, 2 down); PMID 32439968, 36179941
- SMAD6 (SMAD family member 6): ExTRI2; PMID 25077702
- VIM (vimentin): ExTRI2; PMID 36179941
- WNT5A (Wnt family member 5A): ExTRI2; PMID 31409900
- XIAP (X-linked inhibitor of apoptosis): ExTRI2; PMID 23387308

Targets with no sign in the literature, given a negative sign by the database's default rules (7):
- FBXW7 (F-box and WD repeat domain containing 7): ExTRI2; PMID 35310542
- BMPR2 (bone morphogenetic protein receptor type 2): ExTRI2; PMID 12493742
- GNG3 (G protein subunit gamma 3): ExTRI2; PMID 35310542
- CDC5L (cell division cycle 5 like): ExTRI2; PMID 35310542
- TGFB1 (transforming growth factor beta 1): ExTRI2; PMID 21871016
- GNB1 (G protein subunit beta 1): ExTRI2; PMID 35310542
- DYNC1H1 (dynein cytoplasmic 1 heavy chain 1): ExTRI2; PMID 35310542
